Pathway figure: A working model of TOR-TRIN1 pathway for modulating cotyledons greening
Paper: TOR-inhibitor insensitive-1 (TRIN1) regulates cotyledons greening in Arabidopsis. Linxuan Li, et al. Front Plant Sci. 2015;6:861. PMC4617058, F7

Caption: A working model of TOR-TRIN1 pathway for modulating cotyledons greening. A simplified model shows how TOR regulates cotyledons greening through TRIN1 in Arabidopsis. In this model, AZD is able to suppress the kinase activity of TOR. TOR negatively regulates the stability of the TRIN1/ABI4 protein in nucleus. TRIN1 functions as a negative regulator of chloroplast biogenesis and hypocotyl elongation through inhibiting the activity of Elongated Hypocotyl 5 (HY5). Hypocotyl elongation could be regulated by phytochrome, hormones and other signals might or might not mediate via TOR signaling. Arrows and T-bars represent enhancement and inhibition, respectively. The solid lines indicate the known confirmed or direct interactions. The dashed lines indicate experimentally unproven or indirect links.
